Coat protein complex II (SAR1B, PREB, SEC23A , SEC24B, SEC23IP)
Homo sapiens, CORUM

Sar1b plays a significant role in the assembly, organization, and function of the coat protein complex II (COPII), a critical complex for the transport of proteins from the endoplasmic reticulum to the Golgi. Along with the enhanced chylomicrons, microsomes were characterized by abundant Sec12, the guanine exchange factor that promotes the localization of Sar1b in the endoplasmic reticulum. Coimmunoprecipitation experiments revealed high levels of the complex components Sec23/Sec24 and p125, the Sec23-interacting protein. Since the authors did not specify SEC24 (a,b,c,or d), we used the longest isoform SEC24B.

Synonyms: COPII (SAR1B, SEC12, SEC23A, SEC24B, p125)
Functions: endoplasmic reticulum; COPII vesicle coating; COPII receptor activity
Disease: Although 2 isoforms characterize Sar1, only Sar1b hasbeen associated with the rare recessive disorder CRD,characterized by the selective retention of CM-like particleswithin the ER of enterocytes.
Cell line: human epithelial colorectal adenocarcinoma Caco-2/15 cells
Purification: coimmunoprecipitation
Reference: PMID 21836065

Subunits (5):
- PREB (prolactin regulatory element binding): Guanine nucleotide-exchange factor SEC12
- SAR1B (secretion associated Ras related GTPase 1B): Small COPII coat GTPase SAR1B
- SEC23A (SEC23 homolog A, COPII component): Protein transport protein Sec23A
- SEC23IP (SEC23 interacting protein): SEC23-interacting protein
- SEC24B (SEC24 homolog B, COPII component): Protein transport protein Sec24B
